Pathway: fatty acid biosynthesis
Organism: Staphylococcus saprophyticus subsp. saprophyticus (strain ATCC 15305 / DSM 20229 / NCIMB 8711 / NCTC 7292 / S-41)

Class: Lipid metabolism

Member: Acyl carrier protein, gene acpP (SSP1537), UniProt Q49X16
  Location: Cytoplasm
  Function: Carrier of the growing fatty acid chain in fatty acid biosynthesis.
  Evidence for the pathway: by sequence model
Member: Beta-ketoacyl-[acyl-carrier-protein] synthase III, gene fabH (SSP1798), UniProt Q49WB6, EC 2.3.1.180
  malonyl-[ACP] + acetyl-CoA + H(+) = 3-oxobutanoyl-[ACP] + CO2 + CoA [RHEA:12080]
  Location: Cytoplasm
  Function: Catalyzes the condensation reaction of fatty acid synthesis by the addition to an acyl acceptor of two carbons from malonyl-ACP. Catalyzes the first condensation reaction which initiates fatty acid synthesis and may therefore play a role in governing the total rate of fatty acid production. Possesses both acetoacetyl-ACP synthase and acetyl transacylase activities. Its substrate specificity determines the biosynthesis of branched-chain and/or straight-chain of fatty acids.
  Evidence for the pathway: by sequence model
